Regulon: MarA regulon
Organism: Escherichia coli K-12 MG1655
Source: RegulonDB 14.5
Regulator type: transcription factor
Targets: 60 genes (49 activated, 11 repressed, 0 both)
Site symmetry: asymmetric
Sequences: binding site in capitals, flanks in lower case
MarA, "multiple antibiotic resistance" , participates in controlling several genes involved in resistance to antibiotics oxidative stress , organic solvents , and heavy metals . The antibiotic resistance associated with MarA appears to involve the acidification of the cytoplasm . MarA, SoxS, and Rob are paralogous transcriptional regulators that show 45% amino acid identity between them ; the crystal structures for Rob | and MarA confirm this similarity between them.
Encoded by: marA
Also called: CfxB; InaR; NorB; SoxQ; NfxC; MarA
Active forms: MarA

Regulated transcription units and genes:
- rfaYZ (promoter waaYp, sigma70): waaY, lipopolysaccharide core heptose (II) kinase; waaZ, lipopolysaccharide core biosynthesis protein WaaZ
    activator, site gcaactaaacCGTGGCACAAATGGGCAATTtatccatcgg at -43.0 from the transcription start; strong evidence (a person inferred or reviewed a computer inference of sequence function based on similarity to a consensus sequence.; electrophoretic mobility shift assay with purified protein evidence; site mutation; gene expression analysis; inferred from direct assay; beta-galactosidase reporter gene assay evidence). PMID 19376854, 40324004
- ybjC-nfsA-rimK-ybjN (promoter ybjCp, sigma70): ybjC, DUF1418 domain-containing protein YbjC; nfsA, NADPH-dependent nitro/quinone reductase NfsA; rimK, ribosomal protein S6 modification protein; ybjN, protein YbjN
    activator, site ttaattgctaAAAGCTATAACTGTTAAACAcaatacagtg at -40.5 from the transcription start; strong evidence (a person inferred or reviewed a computer inference of sequence function based on similarity to a consensus sequence.; binding of purified proteins; gene expression analysis). PMID 12067348, 21097628
- acnA (promoter acnAp2, sigma70): acnA, aconitate hydratase 1
    activator, site aaggtttctcCTCTTTTATCAATTTGGGTTgttatcaaat at -51.5 from the transcription start; strong evidence (a person inferred or reviewed a computer inference of sequence function based on similarity to a consensus sequence.; binding of purified proteins; gene expression analysis). PMID 12067348, 21097628
- yncE (promoter yncEp): yncE, PQQ-like domain-containing protein YncE
    activator, site tgtagtcgtaACGGCAAGAAATGCTCCACAtttgagaaaa at -41.5 from the transcription start; weak evidence (a person inferred or reviewed a computer inference of sequence function based on similarity to a consensus sequence.; gene expression analysis). PMID 12067348
- acrZ (promoter acrZp, sigma70): acrZ, multidrug efflux pump accessory protein AcrZ
    activator, site cgcaaagctgACCGCACAAAAGGGGAGTGCttttctgtgc at -40.5 from the transcription start; weak evidence (inferred by a human based on computational evidence; gene expression analysis). PMID 23010927
- map-glnD-dapD: map, methionine aminopeptidase; glnD, protein-PII uridylyltransferase/uridylyl-removing enzyme; dapD, tetrahydrodipicolinate succinylase
    activator, site aaaaccttcaGTGGCACGTTTGGCGAAATTcagaatgatt at -101.0 from the first gene; weak evidence (automated inference based on similarity to consensus sequences; gene expression analysis). PMID 12067348
- mdaB: mdaB, NADPH:quinone oxidoreductase MdaB
    activator, site cgcaaaagacTTTGCACATTTTGCTAATTTcaccgtaccg at -68.0 from the first gene; weak evidence (automated inference based on similarity to consensus sequences; gene expression analysis). PMID 12067348
- yhbW: yhbW, putative luciferase-like monooxygenase YhbW
    activator, site gcctaagtaaATAGCTCACTTTGTTAACAActttaactac at -66.0 from the first gene; weak evidence (automated inference based on similarity to consensus sequences; gene expression analysis). PMID 12067348
- aldA (promoter aldAp, sigma70): aldA, aldehyde dehydrogenase A
    activator, site gcgatggaaaGTCGCTCGTTACGTTAAAAAttgcccgttt at -161.0 from the transcription start; weak evidence (automated inference based on similarity to consensus sequences; gene expression analysis). PMID 12067348
- mlaFEDCB (promoter mlaFp2): mlaF, intermembrane phospholipid transport system, ATP binding subunit MlaF; mlaE, intermembrane phospholipid transport system, integral membrane subunit MlaE; mlaD, intermembrane phospholipid transport system, substrate binding protein MlaD; mlaC, intermembrane phospholipid transport system - periplasmic binding protein; mlaB, intermembrane phospholipid transport system protein MlaB
    activator, site aaaacaaatgCCAGCTTTCGCTAACcacggcgggt at -41.5 from the transcription start; strong evidence (inferred computationally without human oversight; binding of purified proteins; gene expression analysis). PMID 29133912
- xseA (promoter xseAp, sigma70): xseA, exodeoxyribonuclease VII subunit XseA
    activator, site atctacccctTTTTGCAAAAAATGCttgctatccc at -42.0 from the transcription start; strong evidence (inferred computationally without human oversight; binding of purified proteins; gene expression analysis). PMID 29133912
- lacZYA (promoter lacZp1, sigma70): lacZ, β-galactosidase; lacY, lactose permease; lacA, galactoside O-acetyltransferase
    repressor, site gcaccccaggCTTTACACTTTATGCttccggctcg at -30.0 from the transcription start; confirmed evidence (binding of purified proteins; site mutation; gene expression analysis). PMID 30850424
- ycgZ-ymgA-ariR-ymgC (promoter ycgZp, sigma70): ycgZ, putative two-component system connector protein YcgZ; ymgA, putative two-component system connector protein YmgA; ariR, putative two-component system connector protein AriR; ymgC, protein YmgC
    activator, site atatgcattaGCACTAATTGCAAAAaattaattta at -62.0 from the transcription start; confirmed evidence (automated inference based on similarity to consensus sequences; high-throughput chip-seq evidence; binding of purified proteins; site mutation). PMID 31518447
- micF (promoter micFp2, sigma38): micF, small regulatory RNA MicF
    activator, site aagtatttgaCAGCACTGAATGTCAAAACAaaaccttcac at -40.0 from the transcription start; strong evidence (a person inferred or reviewed a computer inference of sequence function based on similarity to a consensus sequence.; binding of purified proteins; automated inference based on similarity to consensus sequences; gene expression analysis). PMID 10873449, 11601842, 10802742, 11321589
- ycgZ-ymgA-ariR-ymgC (promoter ycgZp2, sigma38): ycgZ, putative two-component system connector protein YcgZ; ymgA, putative two-component system connector protein YmgA; ariR, putative two-component system connector protein AriR; ymgC, protein YmgC
    activator, site atatgcattaGCACTAATTGCAAAAaattaattta at -62.0 from the transcription start; confirmed evidence (automated inference based on similarity to consensus sequences; high-throughput chip-seq evidence; binding of purified proteins; site mutation). PMID 31518447
- poxB (promoter poxBp2, sigma38): poxB, pyruvate oxidase
    activator, site ttcatcgggcTATTTAACCGTTAGTGCCTCctttctctcc at -60.5 from the transcription start; weak evidence (a person inferred or reviewed a computer inference of sequence function based on similarity to a consensus sequence.; gene expression analysis). PMID 10564485
- hdeAB-yhiD (promoter hdeAp2, sigma38): hdeA, periplasmic acid stress chaperone HdeA; hdeB, periplasmic acid stress chaperone HdeB; yhiD, inner membrane protein YhiD
    repressor, site tgattttgatATTTTCCATCAACATGACATatacagaaaa at -39.0 from the transcription start; strong evidence (a person inferred or reviewed a computer inference of sequence function based on similarity to a consensus sequence.; assay of protein purified  to homogeneity; site mutation; gene expression analysis). PMID 14701822
- pqiABC (promoter pqiAp3, sigma38): pqiA, intermembrane transport protein PqiA; pqiB, intermembrane transport protein PqiB; pqiC, intermembrane transport lipoprotein PqiC
    activator, site cgccgcggcaAAAGCAGAAACTGTAAAACGcagcagtagc at -42.5 from the transcription start; strong evidence (binding of purified proteins; a person inferred or reviewed a computer inference of sequence function based on similarity to a consensus sequence.; gene expression analysis). PMID 21097628, 10564485
- hdeAB-yhiD (promoter hdeAp, sigma70): hdeA, periplasmic acid stress chaperone HdeA; hdeB, periplasmic acid stress chaperone HdeB; yhiD, inner membrane protein YhiD
    repressor, site tgattttgatATTTTCCATCAACATGACATatacagaaaa at -39.0 from the transcription start; strong evidence (a person inferred or reviewed a computer inference of sequence function based on similarity to a consensus sequence.; assay of protein purified  to homogeneity; site mutation; gene expression analysis). PMID 14701822
- acrAB (promoter acrAp, sigma70): acrA, multidrug efflux pump membrane fusion lipoprotein AcrA; acrB, multidrug efflux pump RND permease AcrB
    activator, site ttgcgcttctTGTTTGGTTTTTCGTGCCATatgttcgtga at -72.5 from the transcription start; strong evidence (a person inferred or reviewed a computer inference of sequence function based on similarity to a consensus sequence.; automated inference based on similarity to consensus sequences; binding of purified proteins; gene expression analysis). PMID 10564485, 11321589, 21097628
- poxB (promoter poxBp1, sigma70): poxB, pyruvate oxidase
    activator, site ttcatcgggcTATTTAACCGTTAGTGCCTCctttctctcc at -60.5 from the transcription start; weak evidence (a person inferred or reviewed a computer inference of sequence function based on similarity to a consensus sequence.; gene expression analysis). PMID 10564485
- putA (promoter putAp, sigma70): putA, fused DNA-binding transcriptional repressor / proline dehydrogenase / 1-pyrroline-5-carboxylate dehydrogenase PutA
    activator; weak evidence (gene expression analysis). PMID 11395452
- pqiABC (promoter pqiAp1, sigma70): pqiA, intermembrane transport protein PqiA; pqiB, intermembrane transport protein PqiB; pqiC, intermembrane transport lipoprotein PqiC
    activator, site cgccgcggcaAAAGCAGAAACTGTAAAACGcagcagtagc at -42.5 from the transcription start; strong evidence (binding of purified proteins; a person inferred or reviewed a computer inference of sequence function based on similarity to a consensus sequence.; gene expression analysis). PMID 21097628, 10564485
- fpr (promoter fprp, sigma70): fpr, flavodoxin/ferredoxin-NADP+ reductase
    activator, site atcctctgatTGATTTGATCGATTGAGCCTtccagtcctt at -58.5 from the transcription start; strong evidence (automated inference based on similarity to consensus sequences; binding of purified proteins; a person inferred or reviewed a computer inference of sequence function based on similarity to a consensus sequence.; gene expression analysis). PMID 10873449, 11321589, 21097628
- nfo (promoter nfop, sigma70): nfo, endonuclease IV
    activator, site tcaaagcgtcATCGCATAAACCACTACATCttgctcctgt at -38.5 from the transcription start; weak evidence (automated inference based on similarity to consensus sequences; a person inferred or reviewed a computer inference of sequence function based on similarity to a consensus sequence.; gene expression analysis). PMID 10564485, 8522515, 11321589
- micF (promoter micFp1, sigma70): micF, small regulatory RNA MicF
    activator, site aagtatttgaCAGCACTGAATGTCAAAACAaaaccttcac at -40.0 from the transcription start; strong evidence (a person inferred or reviewed a computer inference of sequence function based on similarity to a consensus sequence.; binding of purified proteins; automated inference based on similarity to consensus sequences; gene expression analysis). PMID 10873449, 11601842, 10802742, 11321589
- slp-dctR (promoter slpp, sigma70): slp, starvation lipoprotein; dctR, putative DNA-binding transcriptional regulator DctR
    repressor, site tagtaacatgAACATGACAAAAGGTGCACTcatcctcagc at 39.0 from the transcription start; weak evidence (a person inferred or reviewed a computer inference of sequence function based on similarity to a consensus sequence.; gene expression analysis). PMID 11094278, 7836283
- sodA (promoter sodAp, sigma70): sodA, superoxide dismutase (Mn)
    activator, site tacgaaaagtACGGCATTGATAATCATTTTcaatatcatt at -40.5 from the transcription start; strong evidence (binding of purified proteins; a person inferred or reviewed a computer inference of sequence function based on similarity to a consensus sequence.). PMID 21097628, 10564485, 8522515
- fumC (promoter fumCp2, sigma38): fumC, fumarase C
    activator, site ttccagcagaTACAACTCACACAATGCACCcgctgtgtga at -46.5 from the transcription start; strong evidence (binding of purified proteins; gene expression analysis). PMID 10873449, 11395452
- marRAB (promoter marRp, sigma70): marR, DNA-binding transcriptional repressor MarR; marA, DNA-binding transcriptional dual regulator MarA; marB, multiple antibiotic resistance protein MarB
    activator, site acttgaaccgATTTAGCAAAACGTGGCATCggtcaattca at -61.5 from the transcription start; confirmed evidence (automated inference based on similarity to consensus sequences; binding of purified proteins; site mutation; a person inferred or reviewed a computer inference of sequence function based on similarity to a consensus sequence.; gene expression analysis). PMID 10873449, 11395452, 29728462, 10564485, 8636021, 11321589, 21097628
- zwf (promoter zwfp, sigma70): zwf, NADP+-dependent glucose-6-phosphate dehydrogenase
    activator, site gcttttcccgTAATCGCACGGGTGGATAAGcgtttacagt at -54.0 from the transcription start; strong evidence (binding of purified proteins; a person inferred or reviewed a computer inference of sequence function based on similarity to a consensus sequence.; gene expression analysis). PMID 10873449, 10564485, 8522515, 8626315, 21097628
- rob (promoter robp): rob, DNA-binding transcriptional dual regulator Rob
    repressor, site actgaatgctAAAACAGCAAAAAATGCTATtatccaatta at -20.0 from the transcription start; confirmed evidence (a person inferred or reviewed a computer inference of sequence function based on similarity to a consensus sequence.; binding of purified proteins; site mutation; gene expression analysis). PMID 16478729
- purA (promoter purAp, sigma70): purA, adenylosuccinate synthetase
    repressor, site cgaggtcattTTTGAGTGCAAAAAGTGCTGtaactctgaa at -43.0 from the transcription start; confirmed evidence (a person inferred or reviewed a computer inference of sequence function based on similarity to a consensus sequence.; binding of purified proteins; site mutation; gene expression analysis). PMID 14701822
- nfsB (promoter nfsBp, sigma70): nfsB, NAD(P)H-dependent nitroreductase NfsB
    activator, site gcggaaatctATAGCGCATTTTTCTCGCTTaccatttctc at -43.5 from the transcription start; strong evidence (a person inferred or reviewed a computer inference of sequence function based on similarity to a consensus sequence.; binding of purified proteins; gene expression analysis). PMID 12067348, 12100559
- inaA (promoter inaAp, sigma70): inaA, putative lipopolysaccharide kinase InaA
    activator, site attcattaatACGACACGTTTCATTAAGATtttcctcagg at -41.5 from the transcription start; strong evidence (binding of purified proteins; a person inferred or reviewed a computer inference of sequence function based on similarity to a consensus sequence.; gene expression analysis). PMID 11395452, 21097628, 10564485
- tolC-ygiBC (promoter tolCp4, sigma38): tolC, outer membrane channel TolC; ygiB, DUF1190 domain-containing protein YgiB; ygiC, peptide—spermidine ligase YgiC
    activator, site ttaacgccctATGGCACGTAACGCCAACCTtttgcggtag at -52.5 from the transcription start; weak evidence (automated inference based on similarity to consensus sequences; gene expression analysis). PMID 11321589, 18673442, 9473050
- decR (promoter decRp, sigma70): decR, DNA-binding transcriptional activator DecR
    activator, site tttttgcgttGAATTTGTCATTTTGTGCCGtggtgtttaa at -65.0 from the transcription start; weak evidence (automated inference based on similarity to consensus sequences). PMID 11321589
- tolC-ygiBC (promoter tolCp3): tolC, outer membrane channel TolC; ygiB, DUF1190 domain-containing protein YgiB; ygiC, peptide—spermidine ligase YgiC
    activator, site ttaacgccctATGGCACGTAACGCCAACCTtttgcggtag at -40.5 from the transcription start; weak evidence (automated inference based on similarity to consensus sequences; gene expression analysis). PMID 18673442, 9473050, 11321589
- lpxC (promoter lpxCp2): lpxC, UDP-3-O-acyl-N-acetylglucosamine deacetylase
    activator, site gggtttcgagGCTCTTTGTGCTAAActggcccgcc at -40.0 from the transcription start; strong evidence (a person inferred or reviewed a computer inference of sequence function based on similarity to a consensus sequence.; electrophoretic mobility shift assay with purified protein evidence; site mutation; inferred from direct assay; beta-galactosidase reporter gene assay evidence; primer extension assay evidence for expression pattern analysis). PMID 40324004
- lpxL (promoter lpxLp): lpxL, lauroyl acyltransferase
    activator, site gcatgatataGCAATTATCGATAATtaacatccac at -40.0 from the transcription start; strong evidence (a person inferred or reviewed a computer inference of sequence function based on similarity to a consensus sequence.; electrophoretic mobility shift assay with purified protein evidence; site mutation; inferred from direct assay; beta-galactosidase reporter gene assay evidence). PMID 40324004
- pbpG: pbpG, peptidoglycan DD-endopeptidase PbpG
    repressor, site ctcctttgacGATCGCACTTTTTGCtcgttatgat at -95.0 from the first gene; strong evidence (a person inferred or reviewed a computer inference of sequence function based on similarity to a consensus sequence.; electrophoretic mobility shift assay with purified protein evidence; site mutation; beta-galactosidase reporter gene assay evidence). PMID 40324004
